Pyridoxal 5'-phosphate synthase subunit PdxS (gene PDXS, UniProt Q8G574, HMDBP13257); also called PLP synthase subunit PdxS, Pdx1

Organism: Bifidobacterium longum NCC2705
EC: 4.3.3.6
Specific function: Catalyzes the formation of pyridoxal 5'-phosphate from ribose 5-phosphate (RBP), glyceraldehyde 3-phosphate (G3P) and ammonia. The ammonia is provided by the PdxT subunit. Can also use ribulose 5-phosphate and dihydroxyacetone phosphate as substrates, resulting from enzyme-catalyzed isomerization of RBP and G3P, respectively.
Domains: SOR_SNZ (PF01680)

Pathways
Biosynthesis of cofactors (map01240); pyridoxal 5'-phosphate biosynthesis; Vitamin B6 metabolism (map00750)

Gene Ontology
Biological process: pyridoxal phosphate biosynthetic process
Molecular function: pyridoxal 5'-phosphate synthase (glutamine hydrolysing) activity

References
PMID 12381787